Causal activity model. Organism: Homo sapiens.

1. nucleoside diphosphate kinase activity, enabled by NME1 [direct assay: PMID 9488696]

Gene products: NME1

Model: NME1(HGNC:7849)